MIR634 (Homo sapiens): relations recorded in Comparative Toxicogenomics Database

MIR634 is affected by Radon [PMID 23294299].